Progress of protein synthesis factors eIFs, eEFs and eRFs in inflammatory bowel disease and colorectal cancer pathogenesis
The progress of protein synthesis factors eIFs, eEFs and eRFs in inflammatory bowel disease and colorectal cancer pathogenesis. Conggai Huang, et al. Front Oncol. 2022;12:898966. PMC9659945, F1

Schematic representation of PERK-eIF2α-ATF4 signaling pathway. It’s sensitive to ER stress, so PERK is activated. PERK activation leads to phosphorylation of the eIF2α ring, which inhibits protein translation. Phosphorylated eIF2α enhances the translation of ATF4, a transcriptional activator of genes associated with metabolism and nutrition, cellular redox status, and apoptosis regulation. ATF4 mediates the production of transcriptional factor CHOP, and the upregulation of CHOP can aggravate the development of colitis.

Possible Homo sapiens genes, matched automatically to the figure's text: ELF2, ATF4, ID4
